Pathway figure: Transcription regulators of key genes in astrogenesis
Paper: hPSC-Derived Astrocytes at the Forefront of Translational Applications in Neurological Disorders. Vukasin M. Jovanovic, et al. Cells. 2024 Jun;13(11). PMC11172187, F2
Possible Homo sapiens genes, matched automatically to the figure's text: SMAD1, SMAD4, SMAD5, SMAD6, SMAD7, SMAD9, SMAD2, SMAD3, IL6, BMP1, BMP2, BMP3, BMP4, BMP5, BMP6, BMP7, BMP8A, BMP8B, BMP10, BMP15, GDF1, GDF2, GDF3, GDF5, GDF6, GDF7, PSMB6, YY1, DLL1, EGF, FGF1, FGF2, FGF3, FGF4, FGF5, FGF6, FGF7, FGF8, FGF9, FGF10, FGF11, FGF12, FGF13, FGF14, FGF16, FGF17, FGF18, FGF19, FGF20, FGF21, FGF22, FGF23, NOTCH1, NOTCH2, NOTCH3, NOTCH4, KRAS, HRAS, NRAS, PIK3CA, PIK3CB, PIK3CD, PIK3CG, PIK3R3, PIK3R4, PIK3R5, PIK3R6, PIK3R1, PIK3R2, ZHX2, ARAF, BRAF, RAF1, PDK1, PDK2, PDK3, PDK4, MAP2K7, MAP2K1, MAP2K2, AKT1, AKT2, AKT3, EPHB2, MAPK1, MAPK3

Caption: Transcription regulators of key genes in astrogenesis. (A) Cytokine receptor and its effectors. Binding of ligands from the IL-6 family of cytokines (e.g., LIF, ONC-M, CT-1) brings the receptor associated janus kinases into contact, leading to their phosphorylation and binding to STATs. Activated STATs translocate to the cell nucleus as homodimers or heterodimers and regulate the transcription of target genes. (B) Schematic example of BMP receptor and its effectors in the canonical BMP signaling pathway. This signal transduction cascade is initiated by binding to cell surface receptors and forming a heterotetrameric complex comprised of two dimers of type I and type II serine/threonine kinase receptors. The constitutively active type II receptor transphosphorylates the type I receptor when a heterotetrameric complex is formed. By doing so, the type I receptor is activated, which allows receptor-regulated Smads, or R-Smads, to be phosphorylated. Smad1, Smad5, and Smad8 are the R-Smads that participate in BMP signaling (Smad1/5/8). Following their association, R-Smads bind to co-mediator Smad (co-Smad) Smad4, and this complex moves to the nucleus where it acts as a transcription factor to control the expression of genes in conjunction with coactivators and corepressors. Smad6 and Smad7 (Smad6/7), also known as inhibitory Smads (I-Smads), are involved in the signaling pathway feedback inhibition. (C) The transmembrane proteins Delta and Serrate (called Jagged in mammals) are NOTCH receptor ligands. Two proteolytic cleavage events in the NOTCH signaling cascade are facilitated by ligand–receptor interaction. ADAM-family metalloproteases catalyze the first cleavage, while γ-secretase, an enzyme complex, mediates the second. The NOTCH intracellular domain (Nicd), which is released by the second cleavage, moves into the nucleus and works to induce transcription with the DNA-binding protein CSL and its co-activator Mastermind. (D) EGF receptor traditional function involves activating several downstream signaling cascades to convey extracellular mitogenic signals, such as transforming growth factor-α (TGF-α) and EGF. Among them are signaling modules involving phosphatidylinositol-3 kinase, Ras, and phospholipase C-γ. Pathways primarily involved in FGF signal transduction control various cell processes. Cell proliferation and differentiation are regulated by the RAS/MAP kinase pathway, which is triggered by the creation of an FRS2 complex. The creation of an FRS2 complex also initiates the PI3/AKT pathway, which controls cell survival and destiny determination. Ultimately, DAG and IP3 are created upon PLCγ binding to the active FGFR, activating PKC. The PLCγ pathway affects the adhesion, migration, and shape of cells. Due to overlapping signaling effectors, these two pathways exhibit significant crosstalk. While factors driving astrogenesis significantly differ from those involved in neurogenesis, the developmental heterogeneity of astrocytes is largely dependent on the same patterning mechanisms that drive the spatial distribution and identity of neurons across the CNS [64]. Recently, single-cell spatial transcriptomics analyses of rodent cortex suggested an intricate layering of astrocytes instructed by cortical neuronal layering during early postnatal development [65]. Therefore, the demonstration of developmental heterogeneity among astrocytes prompts inquiries into their functional diversity that may depend on the specific brain region or the neural circuitry to which they belong [66]. Acquiring a deeper understanding of the specialized astrocyte populations could lead to new therapeutic modalities for the treatment of neurological disorders. Abbreviations used in this figure are defined in the list of abbreviations
